Tetrahydrofolate interconversion in Shewanella baltica (strain OS185)

Class: One-carbon metabolism

Member: Formate--tetrahydrofolate ligase, gene fhs (Shew185_3804), UniProt A6WSY9, EC 6.3.4.3
  (6S)-5,6,7,8-tetrahydrofolate + formate + ATP = (6R)-10-formyltetrahydrofolate + ADP + phosphate [RHEA:20221]
  Evidence for the pathway: by sequence model
Member: Bifunctional protein FolD, gene folD (Shew185_1591), UniProt A6WLP9, EC 1.5.1.5, 3.5.4.9
  (6R)-5,10-methylene-5,6,7,8-tetrahydrofolate + NADP(+) = (6R)-5,10-methenyltetrahydrofolate + NADPH [RHEA:22812]
  (6R)-5,10-methenyltetrahydrofolate + H2O = (6R)-10-formyltetrahydrofolate + H(+) [RHEA:23700]
  Evidence for the pathway: by sequence model
Member: Serine hydroxymethyltransferase, gene glyA (Shew185_3161), UniProt A6WR52, EC 2.1.2.1
  (6R)-5,10-methylene-5,6,7,8-tetrahydrofolate + glycine + H2O = (6S)-5,6,7,8-tetrahydrofolate + L-serine [RHEA:15481]
  Cofactors: pyridoxal 5'-phosphate
  Location: Cytoplasm
  Evidence for the pathway: by sequence model
